MNXR167154: reaction in the MetaNetX namespace

Reaction: 1-O-alkyl-2-acyl-sn-glycero-3-phosphate + CoA = an acyl-CoA + a 1-O-alkyl-sn-glycero-3-phosphate
Not balanced or not checked.

The same reaction in each source database:
- Rhea 36235: a 1-O-alkyl-sn-glycero-3-phosphate + an acyl-CoA = 1-O-alkyl-2-acyl-sn-glycero-3-phosphate + CoA
